Organism: Bacillus subtilis 168
Source: SubtiWiki

Genes in order:
1. yaaJ (BSU_00180): tRNA specific adenosine deaminase
2. scr (BSU_misc_RNA_2): small cytoplasmic RNA (scRNA, 4.5S RNA)

Sigma factor: sigA

Operon: yaaJ to scr operon
